Ortholog: recombination-promoting nuclease RpnB
KEGG ortholog K24087
Symbol: rpnB
EC: 3.1.21.-

Functional classification:
- KEGG Orthology (KO) > Brite Hierarchies > Protein families: genetic information processing > DNA repair and recombination proteins
- DNA repair and recombination proteins > Prokaryotic type > TLS (translesion DNA synthesis) factors > Other SOS response factors

Genes in model organisms:
- Escherichia coli K-12 MG1655: rpnB

Cross-references:
- COG: COG5464
- GO: 1990238

References:
- Kingston AW et al. Rpn (YhgA-Like) Proteins of Escherichia coli K-12 and Their Contribution to RecA-Independent Horizontal Transfer. J Bacteriol 199:e00787-16 (2017) doi:10.1128/JB.00787-16
